ROS detoxification in Homo sapiens
Subsystem of Recon3D, a genome-scale metabolic model of Homo sapiens. It holds 7 reactions and 4 genes.

1. Catalase, EC 1.11.1.21, 1.11.1.6
   2 Hydrogen peroxide => 2 H2O + O2  (mitochondria)
   Genes: CAT

2. Superoxide dismutase, extracellular, EC 1.15.1.1
   2 H+ + 2 Superoxide anion => Hydrogen peroxide + O2  (extracellular space)
   Genes: SOD3

3. Superoxide dismutase, EC 1.15.1.1
   2 H+ + 2 Superoxide anion => Hydrogen peroxide + O2  (cytosol)
   Genes: SOD1

4. Catalase
   2 Hydrogen peroxide => 2 H2O + O2  (endoplasmic reticulum)

5. Superoxide dismutase, EC 1.15.1.1
   2 H+ + 2 Superoxide anion => Hydrogen peroxide + O2  (mitochondria)
   Genes: SOD2

6. Superoxide dismutase, nuclear, EC 1.15.1.1
   2 H+ + 2 Superoxide anion => Hydrogen peroxide + O2  (nucleus)
   Genes: SOD1

7. Superoxide dismutase, peroxisome, EC 1.15.1.1
   2 H+ + 2 Superoxide anion => Hydrogen peroxide + O2  (peroxisome/glyoxysome)
   Genes: SOD1